Organism: Escherichia coli O17:K52:H18 (strain UMN026 / ExPEC)

Sub-pathway: 4-amino-4-deoxy-alpha-L-arabinose undecaprenyl phosphate from UDP-4-deoxy-4-formamido-beta-L-arabinose and undecaprenyl phosphate
Step 1 of 2: Undecaprenyl-phosphate 4-deoxy-4-formamido-L-arabinose transferase, gene arnC (ECUMN_2595), UniProt B7N5L9, EC 2.4.2.53
  UDP-4-deoxy-4-formamido-beta-L-arabinose + di-trans,octa-cis-undecaprenyl phosphate = 4-deoxy-4-formamido-alpha-L-arabinopyranosyl di-trans,octa-cis-undecaprenyl phosphate + UDP [RHEA:27722]
  Location: Cell inner membrane; Multi-pass membrane protein
  Function: Catalyzes the transfer of 4-deoxy-4-formamido-L-arabinose from UDP to undecaprenyl phosphate. The modified arabinose is attached to lipid A and is required for resistance to polymyxin and cationic antimicrobial peptides.
  Evidence for the pathway: by sequence model
Step 2 of 2: Probable 4-deoxy-4-formamido-L-arabinose-phosphoundecaprenol deformylase ArnD, gene arnD (ECUMN_2597), UniProt B7N5M1, EC 3.5.1.n3
  4-deoxy-4-formamido-alpha-L-arabinopyranosyl di-trans,octa-cis-undecaprenyl phosphate + H2O = 4-amino-4-deoxy-alpha-L-arabinopyranosyl di-trans,octa-cis-undecaprenyl phosphate + formate [RHEA:27734]
  Evidence for the pathway: by sequence model

Pathway: 4-amino-4-deoxy-alpha-L-arabinose undecaprenyl phosphate biosynthesis (glycolipid biosynthesis) in Escherichia coli O17:K52:H18 (strain UMN026 / ExPEC).
